Candidate Mus musculus genes, from OCR of the figure and alias matching: Set, Pd, Hc, tp

Caption: The numbers inside the boxes correspond to the number (N) of samples. Samples from PD patients were randomly chosen to be part of the training or test sets of samples. (A) Identifying the PD risk markers using a training set. In order to identify putative biomarkers, the training set (training set 1) was used in the microarray screen. The data from the microarray analysis was analyzed by three methods in order to identify markers with good specificity, sensitivity and predictive accuracy. PD patients were compared to each control group separately, compared to pooled controls as a single group and using LOOCV. Splice variants that were up- or down-regulated by 2-fold (P<0.05) in PD patients were considered candidate risk markers. The candidate risk markers were manually curated to include those that may play a role in PD based on pathway and disease analysis (Ingenuity Systems software) and to exclude those for which primers could not be designed or could not be detected by qPCR. Thirteen of the risk markers were replicated by qPCR (Training set 1). (B) Experimentally testing the PD risk markers with training and test sets. The 13 risk markers were validated in two independent test sets (training set 2 and test set) using qPCR. Clinical diagnosis of the participants was based on neurological exam. (C) Statistical analysis. LOOCV KNN was used to determine the predictive accuracy of the samples from the training set (training set 1). In addition, linear discriminant analysis was used to test the predictive accuracy on the training and test sets. PD is Parkinson’s disease patients represented in green, HC is healthy controls represented in red, MSA is multiple system atrophy controls represented in blue, PSP is progressive supranuclear palsy controls represented in purple and Control is HC+MSA+PSP controls represented in yellow. TP = true positive; TN = true negative; FP = false positive; FN = false negative; PPV = positive predictive value; NPV = negative predictive value.
Paper: Biosignatures for Parkinson’s Disease and Atypical Parkinsonian Disorders Patients. Judith A. Potashkin, et al. PLoS One. 2012;7(8):e43595. PMC3428307, F1
Pathway figure: Biosignatures for Parkinson’s Disease and Atypical Parkinsonian Disorders Patients
